Kinetic measurements of one enzymatic reaction
Bos taurus: glucose 1-dehydrogenase (EC 1.1.1.47). Source: Glucose dehydrogenase in beef (Bos taurus) and rainbow trout (Oncorhynchus mykiss) liver: a comparative study (PMID 7553351).
  forward direction; tissue liver; pH 8, 30 °C; concentration(D-Glucose 6-phosphate) 0.002 M, kcat 1.6 s^-1
Burkholderia multivorans: glucose-6-phosphate dehydrogenase (EC 1.1.1.49). Source: Multiple forms of Pseudomonas multivorans glucose-6-phosphate and 6-phosphogluconate dehydrogenases: differences in size, pyridine nucleotide specificity, and susceptibility to inhibition by adenosine 5'-triphosphate (PMID 4402279).
  forward direction; inhibited by ATP; rate law Michaelis-Menten; pH 8.5, 24 °C; Km(NAD+) 0.002 M, concentration(ATP) 0.005 M, concentration(unknown compound) 8.334e-06 to 3.333e-05 katal l^-1, Vmax 0.0001167 mol s^-1 g^-1, concentration(NAD+) 0.0005 M, concentration(D-Glucose 6-phosphate) 0.01 M
  forward direction; rate law Michaelis-Menten; pH 8.5, 24 °C; concentration(NAD+) 0.0005 M, Km(NAD+) 0.0005 M, Vmax 0.0001167 mol s^-1 g^-1, concentration(D-Glucose 6-phosphate) 0.01 M, concentration(unknown compound) 8.334e-06 to 3.333e-05 katal l^-1
  forward direction; inhibited by ATP; rate law Hill Cooperativity; pH 8.5, 24 °C; concentration(D-Glucose 6-phosphate) 0.01 M, Hill coefficient(D-Glucose 6-phosphate) 2.25 ± 0.25, concentration(unknown compound) 8.334e-06 to 3.333e-05 katal l^-1, concentration(NAD+) 0.0005 M, concentration(ATP) 0.005 M, Vmax 0.0001167 mol s^-1 g^-1, S_half(D-Glucose 6-phosphate) 0.014 M
  forward direction; rate law Hill Cooperativity; pH 8.5, 24 °C; S_half(D-Glucose 6-phosphate) 0.006 M, concentration(unknown compound) 8.334e-06 to 3.333e-05 katal l^-1, Hill coefficient(D-Glucose 6-phosphate) 2.25 ± 0.25, concentration(NAD+) 0.0005 M, Vmax 0.0001167 mol s^-1 g^-1, concentration(D-Glucose 6-phosphate) 0.01 M
Escherichia coli: glucose-6-phosphate dehydrogenase (EC 1.1.1.49), zwf (P0AC53). Source: The cofactor preference of glucose-6-phosphate dehydrogenase from Escherichia coli--modeling the physiological production of reduced cofactors (PMID 22519976).
  forward direction; rate law Rapid equilibrium random Bi Bi; recombinant; pH 8, 25 °C; concentration(D-Glucose 6-phosphate) 0.001 to 0.012 M, Km(NAD+) 0.00509 ± 0.0004 M, concentration(NAD+) 0.0019 to 0.0353 M, kcat 288 ± 5 s^-1, Kd(NAD+) 0.0297 ± 0.004 M, Km(D-Glucose 6-phosphate) 0.001245 ± 0.000115 M, Kd(D-Glucose 6-phosphate) 0.00726 ± 0.00088 M
  forward direction; rate law Competitive product inhibition; recombinant; pH 8, 25 °C; concentration(D-Glucose 6-phosphate) 0.002 M, Km(NAD+) 0.003389 ± 0.000177 M, kcat 240 ± 12 s^-1, Ki(NADH) 0.002119 ± 7.2e-05 M
  forward direction; rate law Competitive product inhibition; recombinant; pH 8, 25 °C; Ki(NADH) 0.002101 ± 6.6e-05 M, kcat 257 ± 12 s^-1, concentration(D-Glucose 6-phosphate) 0.002 M, Km(NAD+) 0.003638 ± 0.000171 M
Leuconostoc mesenteroides: glucose-6-phosphate dehydrogenase (EC 1.1.1.49).
  forward direction; pH 8.5, 30 °C; Vmax 0.008 mol s^-1 g^-1, Km(NAD+) 0.00031 M, concentration(unknown compound) 0.0001 mg/ml, Km(D-Glucose 6-phosphate) 0.00021 M, concentration(D-Glucose 6-phosphate) 0.01 M, concentration(NAD+) 0.01 M
Mus musculus: glucose-6-phosphate dehydrogenase (EC 1.1.1.49), H6pd (Q8CFX1). Source: Localization and characteristics of hexose 6-phosphate dehydrogenase (glucose dehydrogenase) (PMID 4169027).
  forward direction; tissue liver; pH 7.1, 37 °C; concentration(NAD+) 0.0002 M, Km(D-Glucose 6-phosphate) 0 to 5e-06 M
  forward direction; tissue liver; pH 9.6, 37 °C; concentration(NAD+) 0.0002 M, Km(D-Glucose 6-phosphate) 2.8e-05 M
Oncorhynchus mykiss: glucose 1-dehydrogenase (EC 1.1.1.47). Source: Glucose dehydrogenase in beef (Bos taurus) and rainbow trout (Oncorhynchus mykiss) liver: a comparative study (PMID 7553351).
  forward direction; tissue liver; pH 8, 30 °C; concentration(D-Glucose 6-phosphate) 0.002 M, kcat 14.2 ± 1.6 s^-1
Oncorhynchus mykiss: glucose-6-phosphate dehydrogenase (EC 1.1.1.49), G6PD (A5JNM0). Source: Glucose (hexose 6-phosphate) dehydrogenase in liver of rainbow trout (PMID 4397856).
  forward direction; tissue liver; rate law Michaelis-Menten; pH 10, 25 °C; concentration(NAD+) 0.001 M, Km(D-Glucose 6-phosphate) 0.0001 M, specific enz. activity 1.25e-07 katal l^-1
  forward direction; tissue liver; rate law Michaelis-Menten; pH 7.5, 25 °C; specific enz. activity 1.25e-07 katal l^-1, Km(D-Glucose 6-phosphate) 1e-05 M, concentration(NAD+) 0.001 M

Reaction: NAD+ + D-Glucose 6-phosphate <-> NADH + H+ + 6-Phospho-D-glucono-1,5-lactone (SABIO-RK)